L-methionine biosynthesis via de novo pathway in Magnetococcus marinus (strain ATCC BAA-1437 / JCM 17883 / MC-1)

Class: Amino-acid biosynthesis

Sub-pathway: O-succinyl-L-homoserine from L-homoserine
Step 1 of 1: Homoserine O-succinyltransferase, gene metXS (Mmc1_3190), UniProt A0LCI7, EC 2.3.1.46
  L-homoserine + succinyl-CoA = O-succinyl-L-homoserine + CoA [RHEA:22008]
  Location: Cytoplasm
  Evidence for the pathway: by sequence model
